# Ramsay Hunt Paralysis Syndrome
Organism: Homo sapiens
Source: DisGeNet, disease

Members (27):
1. ALDH1A1, ALDH1A2, ATP13A2, ATP1A3, DCTN1, DDC, DRD2, GBA1, GDNF, GSR, HTRA2, LRRK2, MAPT, NGF, PARK7, PARP1, PDYN, PINK1, POLG, PRKCD, PRKN, PRKRA, PRL, SLC18A2, SLC30A10, SNCA, TH